RCAN2 (Homo sapiens): relations recorded in Comparative Toxicogenomics Database
This database curates links between chemicals and genes. Its gene-to-gene pairs are inferred by rule, often only because both genes are linked to the same chemical, so the cited papers may not show a direct effect.

RCAN2 has its expression controlled by ESR2 [PMID 19059307]; NOG [PMID 27188386]; PPARA [PMID 19710929].
RCAN2 is affected by 2,2',4,4'-Tetrabromodiphenyl ether [PMID 23146750]; 2,3,7,8-tetrachlorodibenzodioxine [PMID 22298810]; Aflatoxin B2 alpha [PMID 30157460]; CGP 52608 [PMID 28238834]; aflatoxin B1 [PMID 19770486, 22100608, 27153756]; all-trans-retinoic acid [PMID 21934132]; amphotericin B [PMID 28534445]; benzo[a]pyrene [PMID 19770486, 27901495, 32234424]; benzo[a]pyrene diol epoxide I [PMID 20382639]; benzo[e]pyrene [PMID 30157460]; bisphenol A [PMID 27685785, 28505145, 31601247, 33296240]; cyclosporin A [PMID 20106945, 27989131]; dorsomorphin [PMID 27188386]; doxorubicin [PMID 29803840]; ethyl methanesulfonate [PMID 23649840]; formaldehyde [PMID 23649840]; fulvestrant [PMID 31601247]; iron dichloride [PMID 35984750]; methapyrilene [PMID 30157460]; nickel atom [PMID 25583101]; paracetamol [PMID 29067470, 33387578]; perfluorononanoic acid [PMID 32588087]; pirinixic acid [PMID 19710929]; raloxifene hydrochloride [PMID 19059307]; silicon dioxide [PMID 34973136].
RCAN2 is affected by sodium arsenite [PMID 28589171]; sulforaphane [PMID 31838189]; tamoxifen [PMID 19059307]; trichostatin A [PMID 24935251, 26272509, 27188386]; triclosan [PMID 30510588]; valproic acid [PMID 24383497, 25979313, 27188386, 29154799].
RCAN2 is in a complex with RORA.